A human disease entry

Genes:
* OTULIN (OTU deubiquitinase with linear linkage specificity)

Networks:
* TNF signaling (nt06516)

This disease is Autoinflammation, panniculitis, and dermatosis syndrome.
KEGG disease H02414
Category: Immune system disease

Autoinflammation, panniculitis, and dermatosis syndrome (AIPDS) is an auto-inflammatory disease caused by loss-of-function mutations in OTULIN, encoding a deubiquitinase. Patients present with neonatal-onset fever, neutrophilic dermatitis/panniculitis, and failure to thrive, but without obvious primary immunodeficiency.

Subgroups:
* Autosomal dominant autoinflammation, panniculitis, and dermatosis syndrome (AIPDSA)
* Autosomal recessive autoinflammation, panniculitis, and dermatosis syndrome (AIPDSB)

Classification:
* Human diseases in ICD-11 classification > 04 Diseases of the immune system > Autoinflammatory disorders > 4A60  Monogenic autoinflammatory syndromes
* Pathway-based classification of diseases > Signal transduction > nt06516  TNF signaling

Cross-references:
* ICD-11: 4A60.Y
* OMIM: 621030 617099

References:
* Damgaard RB et al. The Deubiquitinase OTULIN Is an Essential Negative Regulator of Inflammation and Autoimmunity. Cell 166:1215-1230.e20 (2016) doi:10.1016/j.cell.2016.07.019
* Davidson S et al. Dominant negative OTULIN-related autoinflammatory syndrome. J Exp Med 221:276701 (2024) PMID:38630025 [AIPDSA]
* Zhou Q et al. Biallelic hypomorphic mutations in a linear deubiquitinase define otulipenia, an early-onset autoinflammatory disease. Proc Natl Acad Sci U S A 113:10127-32 (2016) PMID:27559085 [AIPDSB]
